Prephenate biosynthesis in Escherichia coli (strain K12)

Class: Metabolic intermediate biosynthesis

Sub-pathway: prephenate from chorismate
Step 1 of 1: Bifunctional chorismate mutase/prephenate dehydratase, gene pheA (b2599), UniProt P0A9J8, EC 5.4.99.5, 4.2.1.51
  chorismate = prephenate [RHEA:13897] PMID:4261395
  prephenate + H(+) = 3-phenylpyruvate + CO2 + H2O [RHEA:21648] PMID:4261395
  Regulation: Both activities are inhibited by L-phenylalanine.
  Location: Cytoplasm
  Function: Catalyzes the Claisen rearrangement of chorismate to prephenate and the decarboxylation/dehydration of prephenate to phenylpyruvate.
  Evidence for the pathway: curator inference
Step 1 of 1: T-protein, gene tyrA (b2600), UniProt P07023, EC 5.4.99.5, 1.3.1.12
  chorismate = prephenate [RHEA:13897]
  prephenate + NAD(+) = 3-(4-hydroxyphenyl)pyruvate + CO2 + NADH [RHEA:13869]
  Location: Cytoplasm
